kalrnb (ZFIN:ZDB-GENE-060421-7244)
GO-CAM causal activity model. Organism: Danio rerio.

Annotated activities:
- kalrnb acts causally upstream of or within hemopoiesis [mutant phenotype: PMID 25010335]